enviPath rule 1-Hydroxy-4-unsubstituted benzenoid > 1,4-Dihydroxybenzenoid derivative: [H:10][#8:9]-[c:4]1[c;R1:5][c;R1:6][c:1]([H])[c;R1:7][c;R1:8]1>>[H:10][#8:9]-[c:4]1[c;R1:5][c;R1:6][c:1](-[#8])[c;R1:7][c;R1:8]1

[H:10][#8:9]-[c:4]1[c;R1:5][c;R1:6][c:1]([H])[c;R1:7][c;R1:8]1
[H:10][#8:9]-[c:4]1[c;R1:5][c;R1:6][c:1](-[#8])[c;R1:7][c;R1:8]1